MNXR193445: NNS virus cap methyltransferase

Reaction: 2 S-adenosyl-L-homocysteine + a 5'-(N7-methyl'-(5'-triphosphoguanosine)-AACA-[mRNA] = a 5'-(5'-triphosphoguanosine)-AACA-[mRNA] + 2 S-adenosyl-L-methionine
Not balanced or not checked.
Compounds:
- S-adenosyl-L-homocysteine (MNXM1102167; chebi:57856), C14H20N6O5S, charge 0, SMILES NC1=NC=NC2=C1N=CN2[C@@H]1O[C@H](CSCC[C@H]([NH3+])C(=O)[O-])[C@@H](O)[C@H]1O
- a 5'-(N7-methyl'-(5'-triphosphoguanosine)-AACA-[mRNA] (MNXM1134932; metacycM:m7G5-pppAmACA-mRNAs), C51H61N23O38P7*, charge -6, SMILES [*]P(=O)([O-])O[C@H]1[C@@H](O)[C@H](N2C=NC3=C(N)N=CN=C32)O[C@@H]1COP(=O)([O-])O[C@H]1[C@@H](O)[C@H](N2C=CC(N)=NC2=O)O[C@@H]1COP(=O)([O-])O[C@H]1[C@@H](O)[C@H](N2C=NC3=C(N)N=CN=C32)O[C@@H]1COP(=O)([O-])O[C@H]1[C@@H](OC)[C@H](N2C=NC3=C(N)N=CN=C32)O[C@@H]1COP(=O)([O-])OP(=O)([O-])OP(=O)([O-])OC[C@H]1O[C@@H](N2C=[N+](C)C3=C2N=C(N)NC3=O)[C@H](O)[C@@H]1O
- a 5'-(5'-triphosphoguanosine)-AACA-[mRNA] (MNXM1134342; metacycM:G5pppAACA-mRNAs), C49H56N23O38P7*, charge -7, SMILES [*]P(=O)([O-])O[C@H]1[C@@H](O)[C@H](N2C=NC3=C(N)N=CN=C32)O[C@@H]1COP(=O)([O-])O[C@H]1[C@@H](O)[C@H](N2C=CC(N)=NC2=O)O[C@@H]1COP(=O)([O-])O[C@H]1[C@@H](O)[C@H](N2C=NC3=C(N)N=CN=C32)O[C@@H]1COP(=O)([O-])O[C@H]1[C@@H](O)[C@H](N2C=NC3=C(N)N=CN=C32)O[C@@H]1COP(=O)([O-])OP(=O)([O-])OP(=O)([O-])OC[C@H]1O[C@@H](N2C=NC3=C2N=C(N)NC3=O)[C@H](O)[C@@H]1O
- S-adenosyl-L-methionine (MNXM1363767; chebi:59789), C15H23N6O5S, charge 1, SMILES C[S+](CC[C@H]([NH3+])C(=O)[O-])C[C@H]1O[C@@H](N2C=NC3=C2N=CN=C3N)[C@H](O)[C@@H]1O
EC numbers: 2.1.1.375 (NNS virus cap methyltransferase)

The same reaction in each source database:
- MetaCyc RXN-21823: 2 S-adenosyl-L-methionine + a 5'-(5'-triphosphoguanosine)-AACA-[mRNA] => 2 S-adenosyl-L-homocysteine + a 5'-(N7-methyl'-(5'-triphosphoguanosine)-AACA-[mRNA] + H+
